Pathway: L-leucine biosynthesis
Organism: Buchnera aphidicola subsp. Pemphigus spyrothecae

Class: Amino-acid biosynthesis

Sub-pathway: L-leucine from 3-methyl-2-oxobutanoate
Step 1 of 4: 2-isopropylmalate synthase, gene leuA, UniProt P58898, EC 2.3.3.13
  3-methyl-2-oxobutanoate + acetyl-CoA + H2O = (2S)-2-isopropylmalate + CoA + H(+) [RHEA:21524]
  Cofactors: Mn(2+)
  Location: Cytoplasm
  Function: Catalyzes the condensation of the acetyl group of acetyl-CoA with 3-methyl-2-oxobutanoate (2-ketoisovalerate) to form 3-carboxy-3-hydroxy-4-methylpentanoate (2-isopropylmalate).
  Evidence for the pathway: by similarity
Step 2 of 4: 3-isopropylmalate dehydratase large subunit, gene leuC, UniProt P58945, EC 4.2.1.33
  (2R,3S)-3-isopropylmalate = (2S)-2-isopropylmalate [RHEA:32287]
  Cofactors: [4Fe-4S] cluster
  Function: Catalyzes the isomerization between 2-isopropylmalate and 3-isopropylmalate, via the formation of 2-isopropylmaleate.
  Evidence for the pathway: by sequence model
Step 2 of 4: 3-isopropylmalate dehydratase small subunit, gene leuD, UniProt P59019, EC 4.2.1.33
  (2R,3S)-3-isopropylmalate = (2S)-2-isopropylmalate [RHEA:32287]
  Function: Catalyzes the isomerization between 2-isopropylmalate and 3-isopropylmalate, via the formation of 2-isopropylmaleate.
  Evidence for the pathway: by sequence model
Step 3 of 4: 3-isopropylmalate dehydrogenase, gene leuB, UniProt P59027, EC 1.1.1.85
  (2R,3S)-3-isopropylmalate + NAD(+) = 4-methyl-2-oxopentanoate + CO2 + NADH [RHEA:32271]
  Cofactors: Mg(2+), Mn(2+)
  Location: Cytoplasm
  Evidence for the pathway: by sequence model
